Pathway figure: The DAF-16 FOXO Transcription Factor Regulates natc-1 to Modulate Stress Resistance in Caenorhabditis elegans, Linking Insulin/IGF-1 Signaling to Protein N-Terminal Acetylation
Paper: The DAF-16 FOXO Transcription Factor Regulates natc-1 to Modulate Stress Resistance in Caenorhabditis elegans, Linking Insulin/IGF-1 Signaling to Protein N-Terminal Acetylation. Kurt Warnhoff, et al. PLoS Genet. 2014 Oct;10(10):e1004703. PMC4199503, F8
Possible Caenorhabditis elegans genes, matched automatically to the figure's text: natc-1, daf-16, daf-2, sod-3, natc-2

Caption: (A) A genetic model of natc-1 function. Arrows and bars indicate positive and negative interactions, respectively, that may be direct or indirect. We propose that natc-1 negatively regulates stress resistance and dauer formation based on the phenotype of natc-1(lf) mutant animals and natc-1 functions downstream of daf-16 based on genetic epistasis results and regulation of natc-1 mRNA levels. Other interactions are based on published studies , , , . In contrast to sod-3 and other well-characterized DAF-16 target genes that are positively regulated and enhance stress resistance, natc-1 is negatively regulated and inhibits stress resistance. (B) A combined genetic and molecular model of the function and regulation of natc-1. DAF-2 is an insulin/IGF-1 transmembrane receptor that functions through a signaling pathway (not shown) to inhibit the activity of the DAF-16 FOXO transcription factor . We propose DAF-16 directly binds the natc-1 promoter and represses transcription. natc-1 transcription and translation promotes activity of the NatC complex, which is predicted to acetylate multiple proteins. However, the role of specific target proteins that modulate stress resistance and dauer larvae formation has not been established.
